Glycerophospholipid metabolism in Lactiplantibacillus plantarum
Subsystem of Koduru2022 - Lactobacillus plantarum ATCC8014 (BioModels MODEL2210190006), a genome-scale metabolic model of Lactiplantibacillus plantarum. It holds 27 reactions and 34 genes.

1. cyclopropane fatty acid synthase (n18:0), EC 2.1.1.79
   cis-Octadec-2-enoyl-[acyl-carrier-protein] + S-Adenosyl-L-methionine => S-Adenosyl-L-homocysteine + cyclopropanoyl octadecanoyl-[acyl-carrier protein] + H+  (cytoplasm)
   Genes: COBRAProtein145 [CS400_RS13300] or COBRAProtein144 [CS400_RS07415]

2. 1-Acyl-glycerol-3-phosphate acyltransferase (Lb plantarum specific), EC 2.3.1.51
   0.12 cis-Hexadec-2-enoyl-[acyl-carrier protein] + 0.32 cis-Octadec-2-enoyl-[acyl-carrier-protein] + 0.01 1-Acyl-sn-glycerol 3-phosphate (Lb plantarum specific) + 0.25 cyclopropanoyl octadecanoyl-[acyl-carrier protein] + 0.03 Tetradecanoyl acyl carrier protein + 0.02 Octadecanoyl-ACP (n-C18:0ACP) + 0.26 Hexadecanoyl acyl carrier protein => acyl carrier protein + 0.01 phosphatidic acid (Lb plantarum specific)  (cytoplasm)
   Genes: COBRAProtein71 [CS400_RS08880]

3. CDP-Diacylglycerol synthetase (LPL specific), EC 2.7.7.41
   CTP + H+ + 0.01 phosphatidic acid (Lb plantarum specific) <=> 0.01 CDPdiacylglycerol (LPL specific) + Diphosphate  (cytoplasm)
   Genes: COBRAProtein114 [CS400_RS08830]

4. Phosphatidylglycerol synthase (LPL specific), EC 2.7.8.5
   0.01 CDPdiacylglycerol (LPL specific) + sn-Glycerol 3-phosphate <=> CMP + H+ + 0.01 pgp_LME  (cytoplasm)
   Genes: COBRAProtein426 [CS400_RS10060]

5. Phosphatidylglycerol phosphate phosphatase (LPL specific), EC 3.1.3.27
   H2O + 0.01 pgp_LME => 0.01 Phospatidylglycerol (LPL specific) + Phosphate  (cytoplasm)
   Genes: COBRAProtein569 [CS400_RS14010]

6. Cardiolipin Synthase (LPL specific), EC 2.7.8.41
   0.02 Phospatidylglycerol (LPL specific) <=> 0.01 Cardiolipin (LPL specific) + Glycerol  (cytoplasm)
   Genes: COBRAProtein162 [CS400_RS13735]

7. glycerol kinase, EC 2.7.1.30
   ATP + Glycerol => ADP + sn-Glycerol 3-phosphate + H+  (cytoplasm)
   Genes: COBRAProtein350 [CS400_RS03585] or COBRAProtein349 [CS400_RS01665]

8. glycerol-3-phosphate cytidylyltransferase, EC 2.7.7.39
   CTP + sn-Glycerol 3-phosphate + H+ => CDPglycerol + Diphosphate  (cytoplasm)
   Genes: COBRAProtein276 [CS400_RS05460]

9. glycerol 3 phosphate dehydrogenase FAD, EC 1.1.99.5
   FAD + sn-Glycerol 3-phosphate <=> Dihydroxyacetone phosphate + Flavin adenine dinucleotide reduced  (cytoplasm)
   Genes: COBRAProtein277 [CS400_RS01670]

10. glycerol-3-phosphate dehydrogenase (NAD), EC 1.1.1.94
   sn-Glycerol 3-phosphate + Nicotinamide adenine dinucleotide <=> Dihydroxyacetone phosphate + H+ + Nicotinamide adenine dinucleotide - reduced  (cytoplasm)
   Genes: COBRAProtein278 [CS400_RS03230]

11. glycerol 3 phosphate dehydrogenase NADP, EC 1.1.1.94
   sn-Glycerol 3-phosphate + Nicotinamide adenine dinucleotide phosphate <=> Dihydroxyacetone phosphate + H+ + Nicotinamide adenine dinucleotide phosphate - reduced  (cytoplasm)
   Genes: COBRAProtein278 [CS400_RS03230]

12. glycerol 3 phosphate dehydrogenase menaquinone 7, EC 1.1.99.5
   sn-Glycerol 3-phosphate + Menaquinone 7 => Dihydroxyacetone phosphate + Menaquinol 7  (cytoplasm)
   Genes: COBRAProtein277 [CS400_RS01670] Closed in the default model.

13. glycerol 3-phosphate oxidase, EC 1.1.3.21
   sn-Glycerol 3-phosphate + O2 => Dihydroxyacetone phosphate + Hydrogen peroxide  (cytoplasm)
   Genes: COBRAProtein277 [CS400_RS01670]

14. glycerol 3-phosphate acyltransferase (Lb plantarum specific), EC 2.3.1.15
   0.12 cis-Hexadec-2-enoyl-[acyl-carrier protein] + 0.32 cis-Octadec-2-enoyl-[acyl-carrier-protein] + 0.25 cyclopropanoyl octadecanoyl-[acyl-carrier protein] + sn-Glycerol 3-phosphate + 0.03 Tetradecanoyl acyl carrier protein + 0.02 Octadecanoyl-ACP (n-C18:0ACP) + 0.26 Hexadecanoyl acyl carrier protein => acyl carrier protein + 0.01 1-Acyl-sn-glycerol 3-phosphate (Lb plantarum specific)  (cytoplasm)
   Genes: COBRAProtein300 [CS400_RS07125] or COBRAProtein301 [CS400_RS08025]

15. CDP-acylglycerol synthetase, EC 2.7.7.41
   0.01 1-Acyl-sn-glycerol 3-phosphate (Lb plantarum specific) + CTP + H+ <=> 0.01 cdpmag_LPL + Diphosphate  (cytoplasm)
   Genes: COBRAProtein114 [CS400_RS08830]

16. Phosphatidylglycerol synthase (LPL specific), EC 2.7.8.5
   cdpmag_LPL + sn-Glycerol 3-phosphate <=> CMP + H+ + lpg_LPL  (cytoplasm)
   Genes: COBRAProtein426 [CS400_RS10060]

17. lysylphosphatidyl-glycerol synthetase
   L-Lysine-tRNA (Lys) + 0.01 Phospatidylglycerol (LPL specific) => 0.01 1-lysyl-phosphatidyl glycerol (LPL specific) + tRNA(Lys)  (cytoplasm)
   Genes: COBRAProtein425 [CS400_RS02905]

18. Phosphatidate phosphatase (LPL specific), EC 3.1.3.4
   H2O + 0.01 phosphatidic acid (Lb plantarum specific) => 0.01 12dgr_LPL + Phosphate  (cytoplasm)
   Genes: COBRAProtein524 [CS400_RS05810]

19. UDP glucosyltransferase
   0.01 12dgr_LPL + UDPglucose => H+ + 0.01 m12dg_LPL + UDP  (cytoplasm)
   Genes: COBRAProtein707 [CS400_RS09475]

20. UDP glucosyltransferase
   0.01 m12dg_LPL + UDPglucose => 0.01 d12dg_LPL + H+ + UDP  (cytoplasm)
   Genes: COBRAProtein707 [CS400_RS09475]

21. CPS synthase complex, LPL specific
   0.5 dTDP-6-deoxy-L-mannose + H2O + 0.25 UDPglucose + 0.25 UDPgalactose <=> capsular polysaccharide linkage unit, LPL specific + 0.5 dTDP + 2 H+ + 0.5 UDP  (cytoplasm)
   Genes: COBRAProtein164 [CS400_RS09065] and COBRAProtein165 [CS400_RS09070] and COBRAProtein166 [CS400_RS09075] and COBRAProtein167 [CS400_RS09080] and COBRAProtein168 [CS400_RS09085] and COBRAProtein169 [CS400_RS09090] and COBRAProtein170 [CS400_RS09100] and COBRAProtein171 [CS400_RS09105] and COBRAProtein172 [CS400_RS09110]

22. Diacylglycerol kinase (LPL specific), EC 2.7.1.107
   ATP + 0.01 dag_LME => ADP + H+ + 0.01 phosphatidic acid (Lb plantarum specific)  (cytoplasm)
   Genes: COBRAProtein197 [CS400_RS07450] or COBRAProtein196 [CS400_RS04885] or COBRAProtein199 [CS400_RS09335] or COBRAProtein198 [CS400_RS08565]

23. Glycerophosphodiester phosphodiesterase (sn-Glycero-3-phosphocholine), EC 3.1.4.46
   sn-Glycero-3-phosphocholine + H2O => Choline + sn-Glycerol 3-phosphate + H+  (cytoplasm)
   Genes: COBRAProtein358 [CS400_RS10240] or COBRAProtein356 [CS400_RS05870] or COBRAProtein359 [CS400_RS10875] or COBRAProtein357 [CS400_RS06895]

24. Glycerophosphodiester phosphodiesterase (Glycerophosphoethanolamine), EC 3.1.4.46
   sn-Glycero-3-phosphoethanolamine + H2O => Ethanolamine + sn-Glycerol 3-phosphate + H+  (cytoplasm)
   Genes: COBRAProtein358 [CS400_RS10240] or COBRAProtein356 [CS400_RS05870] or COBRAProtein359 [CS400_RS10875] or COBRAProtein357 [CS400_RS06895]

25. Glycerophosphodiester phosphodiesterase (Glycerophosphoserine), EC 3.1.4.46
   Glycerophosphoserine + H2O => sn-Glycerol 3-phosphate + H+ + L-Serine  (cytoplasm)
   Genes: COBRAProtein358 [CS400_RS10240] or COBRAProtein356 [CS400_RS05870] or COBRAProtein359 [CS400_RS10875] or COBRAProtein357 [CS400_RS06895]

26. Glycerophosphodiester phosphodiesterase (Glycerophosphoglycerol), EC 3.1.4.46
   Glycerophosphoglycerol + H2O => sn-Glycerol 3-phosphate + Glycerol + H+  (cytoplasm)
   Genes: COBRAProtein358 [CS400_RS10240] or COBRAProtein356 [CS400_RS05870] or COBRAProtein359 [CS400_RS10875] or COBRAProtein357 [CS400_RS06895]

27. Glycerophosphodiester phosphodiesterase (Glycerophosphoinositol), EC 3.1.4.46
   sn-Glycero-3-phospho-1-inositol + H2O => sn-Glycerol 3-phosphate + H+ + myo-Inositol  (cytoplasm)
   Genes: COBRAProtein358 [CS400_RS10240] or COBRAProtein356 [CS400_RS05870] or COBRAProtein359 [CS400_RS10875] or COBRAProtein357 [CS400_RS06895]

Genes: COBRAProtein71, COBRAProtein114, COBRAProtein145, COBRAProtein144, COBRAProtein162, COBRAProtein164, COBRAProtein165, COBRAProtein166, COBRAProtein167, COBRAProtein168, COBRAProtein169, COBRAProtein170, COBRAProtein171, COBRAProtein172, COBRAProtein197, COBRAProtein196, COBRAProtein199, COBRAProtein198, COBRAProtein276, COBRAProtein277, COBRAProtein278, COBRAProtein300, COBRAProtein301, COBRAProtein350, COBRAProtein349, COBRAProtein358, COBRAProtein356, COBRAProtein359, COBRAProtein357, COBRAProtein425, COBRAProtein426, COBRAProtein524, COBRAProtein569, COBRAProtein707